Melatonin receptor signaling
MT1 and MT2 Melatonin Receptors: A Therapeutic Perspective. Jiabei Liu, et al. Annu Rev Pharmacol Toxicol. ;56:361-383. PMC5091650, F2

Melatonin receptor signaling. (a) MT1 or MT2 monomeric receptor signaling. Both MT1 and MT2 melatonin receptors couple to pertussis toxin–sensitive Gαi, β, γand –insensitive Gq, β, and γproteins, inhibiting forskolin-stimulated cAMP, protein kinase A signaling, and CREB phosphorylation (see Reference ). (b) MT1/MT2 heterodimer receptor signaling. Human MT1 and MT2 receptors form homo- and hetero-oligomers between themselves, altering the pharmacological properties of the individual receptors. Formation densities of the MT1/MT2 heterodimer and the MT2/MT2 homodimer are similar and 3- to 4-fold lower than the MT1/MT1 homodimer. Native functional MT1/MT2 heterodimers have been characterized in mouse rod photoreceptors, where they mediate the enhancement of scotopic light sensitivity by melatonin through a heterodimer-specific PLC and PKC pathway (). Abbreviations: AC, adenylyl cyclase; DAG, diacylglycerol; IP3, inositol 1,4,5-trisphosphate; PIP2, phosphatidylinositol-4,5-bisphosphate; PKC, protein kinase C; PLC, phospholipase C. Figure modified with permission from Reference .

Text mining of the figure suggests these Homo sapiens genes: PRKCE, ADCY10, GNAT3, PRKCB, PRKCD, PRKCA, PLCD1, MT2A, PRKD3, ADCY4, GNAZ, PLCE1, PLCB2, PLCB3, PLCB4, ADCY5, PLCG1, ADCY8, GNAT2, PLCD3, PLCB1, ADCY1, ADCY2, ADCY3, PRKCI, PLCZ1, PRKCG, PRKCH, GNAT1, PLCD4, PRKCQ, PRKCZ, PLCG2, GNAI2, AMT, ADCY6, GNAO1, ADCY7, ADCY9, GNAI3, GNAI1
